A biochemical reaction

[Equation]
4-Chlorophenol + Oxygen + NADPH + H+ <=> 4-Chlorocatechol + NADP+ + H2O

[Compounds]
* H2O (C00001, H2O)
* NADPH (C00005, C21H30N7O17P3)
* NADP+ (C00006, C21H29N7O17P3)
* Oxygen (C00007, O2)
* H+ (C00080, H)
* 4-Chlorophenol (C02124, C6H5ClO)
* 4-Chlorocatechol (C02375, C6H5ClO2)

[Substrate-product pairs]
* NADPH / NADP+ (RC00001)
* 4-Chlorophenol / 4-Chlorocatechol (RC00046)

[Pathways]
* Chlorocyclohexane and chlorobenzene degradation (map00361)
* Metabolic pathways (map01100)
* Microbial metabolism in diverse environments (map01120)
* Degradation of aromatic compounds (map01220)

Name of this reaction: 4-chlorophenol,NADPH:oxygen oxidoreductase (6-hydroxylating)
KEGG reaction R05441

[Enzymes]
* 2,4-dichlorophenol 6-monooxygenase (EC 1.14.13.20)

[Orthologs]
* 2,4-dichlorophenol 6-monooxygenase (tfdB, K10676)
